Regulon: LrhA regulon
Organism: Escherichia coli K-12 MG1655
Source: RegulonDB 14.5
Regulator type: transcription factor
Targets: 5 genes (3 activated, 2 repressed, 0 both)
Site symmetry: inverted-repeat
Sequences: binding site in capitals, flanks in lower case
LrhA, "LysR homologue A," regulates the transcription of genes involved in the synthesis of type 1 fimbriae . Indirectly, this protein also regulates the transcription of several genes involved in motility, chemotaxis, and flagellum synthesis by directly controlling the expression of the master regulator FlhDC . On the other hand, LrhA also regulates negatively and partially the translation of rpoS through two mechanisms, one of which is RprA dependent and the other one is RprA independent. RprA is a small RNA that regulates positively the translation of rpoS. Both mechanisms of regulation require the presence of the sRNA chaperone Hfq; therefore, it was suggested that another small RNA, in addition to RprA, that regulates rpoS translation is regulated by LrhA . LrhA is a protein that belongs to the LysR family and, like the members of this family, LrhA contains three different domains: an N-terminal helix-turn-helix domain for DNA binding, a coinducer recognition domain in the center of the protein, and a C-terminal domain that contains a cluster of four cysteine and two histidine residues .
Encoded by: lrhA
Also called: GenR; LrhA
Active forms: LrhA

Regulated transcription units and genes:
- leuO (promoter leuOp, sigma70): leuO, DNA-binding transcriptional dual regulator LeuO
    activator, site attatatgttTTGCGATTTTTTTTGATATTGATTTGGTGAATATTATTGATCAATTAATGTTAAGAATTAATGCATTAAATATATAAATTAATTATTAAATaagcacattt at -143.0 from the transcription start; strong evidence (binding of purified proteins; gene expression analysis). PMID 28252809
- leuO (promoter leuOp1): leuO, DNA-binding transcriptional dual regulator LeuO
    activator, site attatatgttTTGCGATTTTTTTTGATATTGATTTGGTGAATATTATTGATCAATTAATGTTAAGAATTAATGCATTAAATATATAAATTAATTATTAAATaagcacattt at -109.0 from the transcription start; strong evidence (binding of purified proteins; gene expression analysis). PMID 28252809
- leuO (promoter leuOp3): leuO, DNA-binding transcriptional dual regulator LeuO
    activator, site attatatgttTTGCGATTTTTTTTGATATTGATTTGGTGAATATTATTGATCAATTAATGTTAAGAATTAATGCATTAAATATATAAATTAATTATTAAATaagcacattt at -253.0 from the transcription start; strong evidence (binding of purified proteins; gene expression analysis). PMID 28252809
- fimE (promoter fimEp, sigma70): fimE, regulator for fimA
    activator; strong evidence (binding of purified proteins; gene expression analysis). PMID 16207912
- flhDC (promoter flhDp, sigma70): flhD, DNA-binding transcriptional dual regulator FlhD; flhC, DNA-binding transcriptional dual regulator FlhC
    repressor, site tcaataagttGGAGTCATTACCCATttatgttaag at -112.0 from the transcription start; strong evidence (binding of purified proteins; gene expression analysis). PMID 12123461
- lrhA (promoter lrhAp): lrhA, DNA-binding transcriptional dual regulator LrhA
    activator; strong evidence (binding of purified proteins; gene expression analysis). PMID 12123461
